A compound

Properties:
* Formula: C22H29FO4
* Exact mass: 376.205
* Mol weight: 376.4617

Name of this compound: 21-Fluoro-11beta,17-dihydroxy-6alpha-methylpregna-1,4-diene-3,20-dione
KEGG compound C15329

Cross-references:
* PubChem: 17396326
* ChEBI: 79831
* NIKKAJI: J2.793.873F
